Ras-related protein Rab-7B
KEGG ortholog K07898
Symbol: RAB7B

Pathways
  Mitophagy - animal (map04137)
  Autophagy - animal (map04140)
  Phagosome (map04145)
  Efferocytosis (map04148)
  Salmonella infection (map05132)
  Amoebiasis (map05146)

Functional classification
  KEGG Orthology (KO) > Brite Hierarchies > Protein families: genetic information processing > Membrane trafficking
  KEGG Orthology (KO) > Brite Hierarchies > Protein families: signaling and cellular processes > GTP-binding proteins
  Membrane trafficking > Endosome - Lysosome transport > Rab GTPases and associated proteins > Rab GTPases
  Membrane trafficking > Endosome - Golgi transport > Rab GTPases and associated proteins > Rab GTPases
  GTP-binding proteins > Small (monomeric) G-proteins > Rab Family > Rab7/9 [OT]

Genes in model organisms
  Homo sapiens (human): RAB7B
  Mus musculus (house mouse): Rab7b
  Rattus norvegicus (rat): Rab7b

References
  Progida C et al. Rab7b controls trafficking from endosomes to the TGN. J Cell Sci 123:1480-91 (2010) doi:10.1242/jcs.051474
